Pathway figure: Inhibition of DNA-sensing pathways by KSHV viral proteins
Paper: The Interplay between KSHV Infection and DNA-Sensing Pathways. Chunyan Han, et al. Viruses. 2024 May;16(5). PMC11125855, F3
Automatic matches of the figure's words to Homo sapiens gene names (unchecked): CGAS, AN, AIM2, RAD50, MRE11, CARD9, IRF3, IRF7, IFI16

Caption: Overview of the inhibition of DNA-sensing pathways by KSHV viral proteins. Left: KSHV-encoded viral proteins antagonize the cGAS–STING–TBK1–IRF3/7-interfering signaling pathway. Middle: KSHV proteins antagonize the NF-κB signaling pathway. Right: KSHV proteins antagonize the inflammasome signaling pathway. The solid red lines indicate inhibition
